MNXR200024: reaction in the MetaNetX namespace

Reaction: prostaglandin D2 (MNXM1105793) + H(+) (MNXM1) = 13,14-dihydro-15-ketoprostaglandin D2 (MNXM33331)
Mass and charge balanced.

The same reaction in each source database:
- MetaCyc RXN-23401: prostaglandin D2 => 15-dehydro-13,14-dihydro-prostaglandin D2
